EC 1.18.1.2: ferredoxin-NADP+ reductase (BRENDA) (part 18 of 18)
Reaction: 2 reduced ferredoxin + NADP+ + H+ = 2 oxidized ferredoxin + NADPH

Organism:
- blue-green algae; Spirulina sp. [Yao 1984]
- ferredoxin NADP reductase binding protein is not related to CF0II; Spinacia oleracea [Berzborn 1990]
- gene yumC; Bacillus subtilis [Komori 2010a]

KM (mM):
- 0.006 NADPH wild-type enzyme, pH 8.0; Anabaena sp. [Tejero 2003]
- 0.012 NADPH mutant T155G/A160T/L263P, pH 8.0; Anabaena sp. [Tejero 2003]
- 0.015 NADPH mutant L263A, pH 8.0; Anabaena sp. [Tejero 2003]
- 0.019 NADPH mutant L263P, pH 8.0; Anabaena sp. [Tejero 2003]
- 0.022 NADPH mutant T155G/A160T, pH 8.0; Anabaena sp. [Tejero 2003]
- 0.023 NADPH mutant T155G, pH 8.0; Anabaena sp. [Tejero 2003]
- 0.18 NADH mutant T155G, pH 8.0; Anabaena sp. [Tejero 2003]
- 0.39 NADH mutant T155G/A160T/L263P, pH 8.0; Anabaena sp. [Tejero 2003]
- 0.51 NADH mutant T155G/A160T, pH 8.0; Anabaena sp. [Tejero 2003]
- 0.63 NADH mutant L263A, pH 8.0; Anabaena sp. [Tejero 2003]
- 0.65 NADH mutant L263P, pH 8.0; Anabaena sp. [Tejero 2003]
- 0.8 NADH wild-type enzyme, pH 8.0; Anabaena sp. [Tejero 2003]
- 1.5 NADH mutant S223D/R233L/Y235F, pH 8.0; Anabaena sp. [Tejero 2003]
- 1.7 NADPH mutant R233L/Y235F, pH 8.0; Anabaena sp. [Tejero 2003]
- 1.8 NADPH above, mutant T155G/A160T/S223D/R224Q/R233L/Y235F/L263P, pH 8.0; Anabaena sp. [Tejero 2003]
- 12 NADH mutant T155G/A160T/S223D/R224Q/R233L/Y235F/L263P, pH 8.0; Anabaena sp. [Tejero 2003]
- 2.3 NADH mutant R233L/Y235F, pH 8.0; Anabaena sp. [Tejero 2003]
- 2.7 NADPH mutant T155G/R224Q/R233L/Y235F, pH 8.0; Anabaena sp. [Tejero 2003]
- 3 NADH mutant T155G/R224Q/R233L/Y235F, pH 8.0; Anabaena sp. [Tejero 2003]
- 3.6 NADPH mutant R224Q/R233L/Y235F, pH 8.0; Anabaena sp. [Tejero 2003]
- 4.3 NADH mutant R224Q/R233L/Y235F, pH 8.0; Anabaena sp. [Tejero 2003]
- kinetics, wild-type and mutant enzymes; Anabaena sp. [Tejero 2003]

Specific activity (µmol/min/mg):
- activity of wild-type and mutant enzymes with different cofactors; Anabaena sp. [Tejero 2003]

kcat (1/s):
- 0.02 NADH mutant T155G, pH 8.0; Anabaena sp. [Tejero 2003]
- 0.02 NADPH mutant T155G/A160T/S223D/R224Q/R233L/Y235F, pH 8.0; Anabaena sp. [Tejero 2003]
- 0.03 NADPH mutant T155G/A160T/S223D/R224Q/R233L/Y235F/L263P, pH 8.0; Anabaena sp. [Tejero 2003]
- 0.04 NADH mutant S223D/R224Q/R233L/Y235F, pH 8.0; Anabaena sp. [Tejero 2003]
- 0.04 NADH mutant T155G/A160T/S223D/R224Q/R233L/Y235F, pH 8.0; Anabaena sp. [Tejero 2003]
- 0.05 NADH mutant L263P, pH 8.0; Anabaena sp. [Tejero 2003]
- 0.05 NADPH mutant S223D/R224Q/R233L/Y235F, pH 8.0; Anabaena sp. [Tejero 2003]
- 0.06 NADH mutant T155G/S223D/R224Q/R233L/Y235F, pH 8.0; Anabaena sp. [Tejero 2003]
- 0.06 NADPH mutant T155G/S223D/R224Q/R233L/Y235F, pH 8.0; Anabaena sp. [Tejero 2003]
- 0.07 NADH mutant T155G/A160T, pH 8.0; Anabaena sp. [Tejero 2003]
- 0.1 NADH mutant S223D/R233L/Y235F, pH 8.0; Anabaena sp. [Tejero 2003]
- 0.13 NADH mutant L263A, pH 8.0; Anabaena sp. [Tejero 2003]
- 0.16 NADH wild-type enzyme, pH 8.0; Anabaena sp. [Tejero 2003]
- 0.2 NADPH mutant T155G/R224Q/R233L/Y235F, pH 8.0; Anabaena sp. [Tejero 2003]
- 0.28 NADH mutant T155G/R224Q/R233L/Y235F, pH 8.0; Anabaena sp. [Tejero 2003]
- 0.33 NADH mutant T155G/A160T/L263P, pH 8.0; Anabaena sp. [Tejero 2003]
- 0.86 NADH mutant R233L/Y235F, pH 8.0; Anabaena sp. [Tejero 2003]
- 1.2 NADH mutant R224Q/R233L/Y235F, pH 8.0; Anabaena sp. [Tejero 2003]
- 1.3 NADPH mutant R224Q/R233L/Y235F, pH 8.0; Anabaena sp. [Tejero 2003]
- 17 NADPH mutant L263P, pH 8.0; Anabaena sp. [Tejero 2003]
- 2.1 NADH mutant T155G/A160T/S223D/R224Q/R233L/Y235F/L263P, pH 8.0; Anabaena sp. [Tejero 2003]
- 22 NADPH mutant R233L/Y235F, pH 8.0; Anabaena sp. [Tejero 2003]
- 60 NADPH mutant L263A, pH 8.0; Anabaena sp. [Tejero 2003]
- 72 NADPH mutant T155G/A160T, pH 8.0; Anabaena sp. [Tejero 2003]
- 77 NADPH mutant T155G/A160T/L263P, pH 8.0; Anabaena sp. [Tejero 2003]
- 81.5 NADPH wild-type enzyme, pH 8.0; Anabaena sp. [Tejero 2003]
- 97 NADPH mutant T155G, pH 8.0; Anabaena sp. [Tejero 2003]

pH Optimum:
- 8 assay at; Anabaena sp. [Tejero 2003]

References:
[Yao 1984] Yao, Y.; Tamura, T.; Wada, K.; Matsubara, H.; Kodo, K. Spirulina ferredoxin-NADP+ reductase. The complete amino acid sequence (1984), J. Biochem., 95, 1513-1516.
[Berzborn 1990] Berzborn, R.J.; Klein-Hitpaฏ, L.; Otto, J.; Schunemann, S.; Oworah-Nkruma, R.; Meyer, H.E. The "additional" CF0II of the photosysthetic ATP-synthase and the thylakoid polypeptide, binding ferredoxin-NADP+ reductase: are they different? (1990), Z. Naturforsch. C, 45, 772-784.
[Tejero 2003] Tejero, J.; Martinez-Julvez, M.; Mayoral, T.; Luquita, A.; Sanz-Aparicio, J.; Hermoso, J.A.; Hurley, J.K.; Tollin, G.; Gomez-Moreno, C.; Medina, M. Involvement of the pyrophosphate and the 2'-phosphate binding regions of ferredoxin-NADP+ reductase in coenzyme specificity (2003), J. Biol. Chem., 278, 49203-49214.
[Komori 2010a] Komori, H.; Seo, D.; Sakurai, T.; Higuchi, Y. Crystallization and preliminary X-ray studies of ferredoxin-NADP+ oxidoreductase encoded by Bacillus subtilis yumC (2010), Acta Crystallogr. Sect. F, 66, 301-303.